# Protein prenyltransferase subunit alpha
Organism: Homo sapiens
Source: UniProt family, family

Members (3):
- FNTA, PTAR1, RABGGTA